Curated chemical-gene interactions, Comparative Toxicogenomics Database
Organism: Rattus norvegicus

The compound results in decreased expression of mRNA:
- Gli1, Ihh, Ptch1, Smo (PMID 33905526)

The compound results in decreased activity of protein:
- Cyp24a1 (PMID 15328084)

Compound: Itraconazole (MeSH D017964)
